CCDC75: innate immunity interactions
Curated in InnateDB. Organism: Homo sapiens.

- ZRSR2 interacts with CCDC75 (physical association). anti tag coimmunoprecipitation, epithelial cell, embryonic kidney cell line, PMID 26186194